Organism: Dehalococcoides mccartyi (strain ATCC BAA-2100 / JCM 16839 / KCTC 5957 / BAV1)

Member: Acyl carrier protein, gene acpP (DehaBAV1_1090), UniProt A5FQ52
  Location: Cytoplasm
  Function: Carrier of the growing fatty acid chain in fatty acid biosynthesis.
  Evidence for the pathway: by sequence model

Pathway: fatty acid biosynthesis (lipid metabolism) in Dehalococcoides mccartyi (strain ATCC BAA-2100 / JCM 16839 / KCTC 5957 / BAV1).
